Pathway figure: NOD-like receptor signaling pathway identified via KEGG pathway analysis of differentially expressed genes
Paper: Hormonal regulation of cochlear gene expression: effects of the estrous cycle, ovariectomy, and estradiol treatment. Celia Zhang, et al. Biol Sex Differ. 2026;17(NA). PMC13081538, F4
Automatic matches of the figure's words to Homo sapiens gene names (unchecked): NOD2, IRF9, CASP4, STAT1, TYK2, GSDMD, MCU, CASP12, POP1, CARD16, CARD18, GPSM3, FADD, BRCC3, IRGM, IRF3, TLR4, MAVS, DHX33, PSTPIP1, TXNIP
Automatic matches of the figure's words to Mus musculus gene names (unchecked): Nod2, Irf9, Casp4, Stat1, Tyk2, Gsdmd, Mcu, Casp12, Pop1, Gpsm3, Fadd, Brcc3, Irf3, Mavs, Dhx33, Pstpip1, Txnip, 106821731

Caption: NOD-like receptor signaling pathway identified via KEGG pathway analysis of differentially expressed genes. Genes highlighted in red represent the estrous cycle-regulated genes identified in the current study. The figure was obtained from the KEGG website and simplified to enhance visibility
